protein O-mannosylation III (mammals, core M3) (MetaCyc pathway; reactions matched in BKMS-react)

- undecaprenyl-phosphate mannosyltransferase (EC 2.4.1.54); dolichyl-phosphate beta-D-mannosyltransferase (EC 2.4.1.83) [Homo sapiens DPM1; Mus musculus Dpm1; Saccharomyces cerevisiae S288C DPM1; Arabidopsis thaliana DPMS1]: GDP-alpha-D-mannose + dolichyl phosphate = GDP + dolichyl beta-D-mannosyl phosphate
   note: natural substrates
   ids: KEGG R01009; MetaCyc 2.4.1.83-RXN; SABIO-RK 1301; BRENDA BR44254
- dolichyl-phosphate-mannose-protein mannosyltransferase (EC 2.4.1.109) [Homo sapiens POMT1, POMT2, TMEM260, TMTC1, TMTC2, TMTC3, TMTC4; Mus musculus Pomt1, Pomt2, Tmem260, Tmtc1, Tmtc2, Tmtc3, Tmtc4; Saccharomyces cerevisiae S288C PMT1, PMT2, PMT3, PMT4, PMT5, PMT6, PMT7]: dolichyl beta-D-mannosyl phosphate + [protein]-(L-serine/L-threonine) = dolichyl phosphate + 3-O-(alpha-D-mannosyl)-(Ser/Thr)-[protein] + H+
   note: natural substrates, polymer, protein
   ids: MetaCyc 2.4.1.109-RXN
- protein O-mannose beta-1,3-N-acetylgalactosaminyltransferase (EC 2.4.1.313) [Homo sapiens B3GALNT2; Mus musculus B3galnt2]: UDP-N-acetyl-alpha-D-galactosamine + 3-O-[N-acetyl-beta-D-glucosaminyl-(1rarr4)-alpha-D-mannosyl)]-(Ser/Thr)-[protein] = 3-O-[N-acetyl-beta-D-galactosaminyl-(1rarr3)-N-acetyl-beta-D-glucosaminyl-(1rarr4)-alpha-D-mannosyl]-(Ser/Thr)-[protein] + UDP + H+
   note: natural substrates, protein
   ids: MetaCyc RXN-19398
- protein O-mannose beta-1,4-N-acetylglucosaminyltransferase (EC 2.4.1.312) [Homo sapiens POMGNT2; Mus musculus Pomgnt2]: UDP-N-acetyl-alpha-D-glucosamine + 3-O-(alpha-D-mannosyl)-(Ser/Thr)-[protein] = 3-O-[N-acetyl-beta-D-glucosaminyl-(1rarr4)-alpha-D-mannosyl)]-(Ser/Thr)-[protein] + UDP + H+
   note: natural substrates, protein
   ids: MetaCyc RXN-19399
- glycoprotein-mannosyl O6-kinase (EC 2.7.1.183) [Homo sapiens POMK; Mus musculus Pomk]: ATP + 3-O-[N-acetyl-beta-D-galactosaminyl-(1rarr3)-N-acetyl-beta-D-glucosaminyl-(1rarr4)-alpha-D-mannosyl]-(Ser/Thr)-[protein] = 3-O-[N-acetyl-beta-D-galactosaminyl-(1rarr3)-N-acetyl-beta-D-glucosaminyl-(1rarr4)-6-phospho-alpha-D-mannosyl)]-Ser/Thr-[protein] + ADP + H+
   note: natural substrates, protein
   ids: MetaCyc RXN-19397
Gene names in square brackets are Swiss-Prot proteins with that EC number.